Enzyme class EC 6.4.-.-: Ligases > Forming carbon-carbon bonds

Members:

- EC 6.4.1.-: Forming carbon-carbon bonds
